EC 3.6.1.5: apyrase (BRENDA) (part 7 of 9)
Reaction: a nucleoside 5'-diphosphate + H2O = a nucleoside 5'-phosphate + phosphate

Protein in Lupinus luteus: studied in [Komoszynski 1996, Guranowski 1991]
Natural substrates and products in Lupinus luteus: ADP + H2O -> AMP + phosphate [Komoszynski 1996, Guranowski 1991]; ATP + 2 H2O -> AMP + 2 phosphate [Komoszynski 1996, Guranowski 1991]
Substrates and products in Lupinus luteus: adenosine 5'-tetraphosphate + H2O -> adenosine 5'-monophosphate + phosphate [Guranowski 1991]; CDP + H2O -> CMP + phosphate [Guranowski 1991]; CTP + 2 H2O -> CMP + 2 phosphate [Guranowski 1991]; dATP + 2 H2O -> dAMP + 2 phosphate [Guranowski 1991]; GDP + H2O -> GMP + phosphate [Guranowski 1991]; GTP + 2 H2O -> GMP + 2 phosphate [Guranowski 1991]; UDP + H2O -> UMP + phosphate [Guranowski 1991]; UTP + 2 H2O -> UMP + 2 phosphate [Guranowski 1991]
Metals and ions in Lupinus luteus: Ca2+ (either Mg2+ or Ca2+ required for activity) [Guranowski 1991]; Mg2+ (either Mg2+ or Ca2+ required for activity) [Guranowski 1991]; Mn2+ (lower activation than Ca2+, Mg2+) [Guranowski 1991]; Zn2+ (lower activation than Ca2+, Mg2+) [Guranowski 1991]
Inhibitors (-) in Lupinus luteus: sodium deoxycholate [Komoszynski 1996]
KM in Lupinus luteus: 0.02 mM for ATP [Guranowski 1991]; 0.02 mM for ADP [Guranowski 1991]
Specific activity in Lupinus luteus: 1 µmol/min/mg (ATP, homogenate of tissue) [Komoszynski 1996]; 1.1 µmol/min/mg (ADP, homogenate of tissue) [Komoszynski 1996]; 1.4 µmol/min/mg (ATP, cytoplasm) [Komoszynski 1996]; 1.4 µmol/min/mg (ATP, ADP, microsomes) [Komoszynski 1996]; 1.5 µmol/min/mg (ADP, cytoplasm) [Komoszynski 1996]; 98 µmol/min/mg [Guranowski 1991]
Localisation in Lupinus luteus: cytosol [Komoszynski 1996]; microsome [Komoszynski 1996]
Source tissue in Lupinus luteus: cotyledon [Komoszynski 1996]; cotyledon (seedling cotyledons) [Guranowski 1991]
Subunits in Lupinus luteus: monomer (1* 51000) [Guranowski 1991]
Molecular weight in Lupinus luteus: 51000 Da (SDS-PAGE) [Guranowski 1991]
pH optimum in Lupinus luteus: 6-8 [Guranowski 1991]
Organic solvents in Lupinus luteus: perchloric acid (enzyme remains active) [Guranowski 1991]

Protein in Taenia crassiceps: cysticerci [Guevara-Flores 2008]
Natural substrates and products in Taenia crassiceps: ADP + 2 H2O -> adenosine + 2 phosphate [Guevara-Flores 2008]; ATP + 2 H2O -> AMP + 2 phosphate [Guevara-Flores 2008]; CDP + H2O -> CMP + phosphate [Guevara-Flores 2008]; CTP + 2 H2O -> CMP + 2 phosphate [Guevara-Flores 2008]; GDP + H2O -> GMP + phosphate [Guevara-Flores 2008]; GTP + 2 H2O -> GMP + 2 phosphate [Guevara-Flores 2008]; TTP + 2 H2O -> TMP + 2 phosphate [Guevara-Flores 2008]; UDP + 2 H2O -> uridine + 2 phosphate [Guevara-Flores 2008]; UTP + 2 H2O -> UMP + 2 phosphate [Guevara-Flores 2008]
Substrates and products in Taenia crassiceps: ATP + 2 H2O -> AMP + 2 phosphate (ATP-diphosphohydrolase releases ADP during the catalytic cycle, mechanism of ATP hydrolysis, overview) [Guevara-Flores 2008]; the enzyme hydrolyzes purine and pyrimidine nucleoside 5'-di- and 5'-triphosphates, substrate specificity and competition, overview [Guevara-Flores 2008]
Metals and ions in Taenia crassiceps: Mg2+ (dependent on, inhibitory at 11 mM) [Guevara-Flores 2008]
Inhibitors (-) in Taenia crassiceps: 5'-p-fluorosulfonyl benzoyl adenosine (85-90% inhibition at 2 mM, pseudo first-order inhibition kinetics) [Guevara-Flores 2008]; ADP (free substrate inhibition) [Guevara-Flores 2008]; ATP (free substrate inhibition) [Guevara-Flores 2008]; Ca2+ (inhibitory at 11 mM) [Guevara-Flores 2008]; CDP (free substrate inhibition) [Guevara-Flores 2008]; CTP (free substrate inhibition) [Guevara-Flores 2008]; GDP (free substrate inhibition) [Guevara-Flores 2008]; GTP (free substrate inhibition) [Guevara-Flores 2008]; Mg2+ (dependent on, inhibitory at 11 mM) [Guevara-Flores 2008]
Ki in Taenia crassiceps: 0.73 mM for 5'-p-fluorosulfonyl benzoyl adenosine (pH 8.5, 30°C) [Guevara-Flores 2008]
Localisation in Taenia crassiceps: membrane (tegumental) [Guevara-Flores 2008]
Source tissue in Taenia crassiceps: integument (surface and membrane, the active site of the ATP-diphosphohydrolase is oriented to the external surface of the tegument) [Guevara-Flores 2008]
Subunits in Taenia crassiceps: x * 80000, SDS-PAGE [Guevara-Flores 2008]
Molecular weight in Taenia crassiceps: 80000 Da (x * 80000, SDS-PAGE) [Guevara-Flores 2008]
pH optimum in Taenia crassiceps: 8.5 [Guevara-Flores 2008]
Temperature optimum in Taenia crassiceps: 30 °C (assay at) [Guevara-Flores 2008]
Names used in Taenia crassiceps: ATP-diphosphohydrolase [Guevara-Flores 2008]; CD39 [Guevara-Flores 2008]; ecto-ATP-diphosphohydrolase [Guevara-Flores 2008]

Protein in Bacillus subtilis: studied in [Xu 2004]
Substrates and products in Bacillus subtilis: 8-oxo-dGTP + 2 H2O -> 8-oxo-dGMP + 2 phosphate [Xu 2004]; adenosine (5')-tetraphospho-(5')-adenosine + H2O -> ? [Xu 2004]; ADP-ribose + H2O -> ? [Xu 2004]; ATP + 2 H2O -> AMP + 2 phosphate [Xu 2004]; CDP-choline + H2O -> ? [Xu 2004]; CTP + 2 H2O -> CMP + 2 phosphate [Xu 2004]; dATP + H2O -> dAMP + phosphate + H+ [Xu 2004]; dCTP + H2O -> dCMP + phosphate + H+ [Xu 2004]; dGTP + H2O -> dGMP + phosphate + H+ [Xu 2004]; dTTP + H2O -> dTMP + phosphate + H+ [Xu 2004]; dUTP + H2O -> dUMP + phosphate + H+ [Xu 2004]; FAD + H2O -> ? [Xu 2004]; GDP-mannose + H2O -> ? [Xu 2004]; GTP + 2 H2O -> GMP + 2 phosphate [Xu 2004]; NADH + H2O -> ? [Xu 2004]; UDP-glucose + H2O -> ? [Xu 2004]; UTP + 2 H2O -> UMP + 2 phosphate [Xu 2004]
Metals and ions in Bacillus subtilis: Mg2+ [Xu 2004]; Mn2+ (15% residual activity compared with Mg2+) [Xu 2004]
KM in Bacillus subtilis: 0.16 mM for dGTP (pH 8.5, 37°C) [Xu 2004]; 0.43 mM for 8-oxo-dGTP (pH 8.5, 37°C) [Xu 2004]; 0.89 mM for dATP (pH 8.5, 37°C) [Xu 2004]
kcat in Bacillus subtilis: 0.74 s-1 for dGTP (pH 8.5, 37°C) [Xu 2004]; 0.96 s-1 for 8-oxo-dGTP (pH 8.5, 37°C) [Xu 2004]; 1.5 s-1 for dATP (pH 8.5, 37°C) [Xu 2004]
kcat/KM in Bacillus subtilis: 1.6 mM-1 s-1 for dATP (pH 8.5, 37°C) [Xu 2004]; 2.4 mM-1 s-1 for 8-oxo-dGTP (pH 8.5, 37°C) [Xu 2004]; 4.6 mM-1 s-1 for dGTP (pH 8.5, 37°C) [Xu 2004]
Cloning in Bacillus subtilis: Bacillus subtilis gene ytkD cloned and expressed in Escherichia coli [Xu 2004]

Protein in Leishmania braziliensis: studied in [Rezende-Soares 2010, Porcino 2012]; LBRM_15_0030 (A4H7X3) [Maia 2019b]
Substrates and products in Leishmania braziliensis: ADP + H2O -> AMP + phosphate [Rezende-Soares 2010, Porcino 2012]; ATP + 2 H2O -> AMP + 2 phosphate [Rezende-Soares 2010]; ATP + 2 H2O -> AMP + 2 phosphate (highest activity) [Porcino 2012]
Activators (+) in Leishmania braziliensis: oubain (138% relative ATPase activity at 1 mM oubain) [Rezende-Soares 2010]
Inhibitors (-) in Leishmania braziliensis: ATPase activity is not inhibited by DCCD [Rezende-Soares 2010]; Sodium azide (58% inhibition of the ATPase activity at 5 mM) [Rezende-Soares 2010]; sodium orthovanadate (53% inhibition of the ATPase activity at 5 mM) [Rezende-Soares 2010]
Function in Leishmania braziliensis: immune sera that recognize specifically the B domain of NTPDase 1 are produced against synthetic peptides (LbB1LJ (residues 82-103, RERFKRIEPGLSSFATDQEGAK) and LbB2LJ (residues 102-121, AKQSLAGLLRFAEKAVPRSY) synthetic peptides belong to the N- and C-terminal portions, respectively) derived from this domain. The polyclonal antibodies have effective anti-leishmanial effect, reducing significantly in vitro promastigotes growth (21-25%), an antiproliferative effect is also demonstrated by immune sera produced against recombinant r-pot B domain, and two other synthetic peptides (potB1LJ and potB2LJ). In addition, using these biomolecules in ELISA technique, IgG1 and IgG2 subclasses reactivities of either healthy dogs or infected by Leishmania infantum and classified clinically as asymptomatic, oligosymptomatic and symptomatic are tested. The peptides have have high identity with their Leishmnia infantum NTPDase 1 counterparts. Analysis of distinct IgG1 and IgG2 seropositivities patterns suggest antibody subclasses binding epitopes along B domain for protection against infection, indicating this domain as a tool for prophylactic and immunotherapeutic investigations [Maia 2019b]
Localisation in Leishmania braziliensis: flagellar pocket [Rezende-Soares 2010]; flagellum [Rezende-Soares 2010, Maia 2019b]; plasma membrane (located at the surface of the plasma membrane) [Rezende-Soares 2010]; kinetoplast [Porcino 2012, Maia 2019b]; mitochondrion [Porcino 2012]; nucleus [Porcino 2012]; plasma membrane [Porcino 2012]; cell surface [Maia 2019b]
Source tissue in Leishmania braziliensis: promastigote [Rezende-Soares 2010, Porcino 2012, Maia 2019b]
Subunits in Leishmania braziliensis: x * 48000, SDS-PAGE [Porcino 2012]; x * 47689, calculated from amino acid sequence [Porcino 2012]
Molecular weight in Leishmania braziliensis: 43000 Da (there are two bands detected at 48000 and 43000 Da, SDS-PAGE) [Rezende-Soares 2010]; 48000 Da (there are two bands detected at 48000 and 43000 Da, SDS-PAGE) [Rezende-Soares 2010]; 47689 Da (x * 47689, calculated from amino acid sequence) [Porcino 2012]; 48000 Da (x * 48000, SDS-PAGE) [Porcino 2012]
Application in Leishmania braziliensis: analysis (immune sera that recognize specifically the B domain of NTPDase 1 are produced against synthetic peptides (LbB1LJ and LbB2LJ) derived from this domain of NTPDase from Leishmania brasiliensis. The polyclonal antibodies have effective anti-leishmanial effect, reducing significantly in vitro promastigotes growth (21-25%), an antiproliferative effect is also demonstrated by immune sera produced against recombinant r-pot B domain, and two other synthetic peptides (potB1LJ and potB2LJ). In addition, using these biomolecules in ELISA technique, IgG1 and IgG2 subclasses reactivities of either healthy dogs or infected by Leishmania infantum and classified clinically as asymptomatic, oligosymptomatic and symptomatic are tested. Analysis of distinct IgG1 and IgG2 seropositivities patterns suggest antibody subclasses binding epitopes along B domain for protection against infection, indicating this domain as a tool for prophylactic and immunotherapeutic investigations) [Maia 2019b]
Names used in Leishmania braziliensis: ATP diphosphohydrolase [Rezende-Soares 2010]; NTPDase 1 [Porcino 2012, Maia 2019b]; nucleoside triphosphate diphosphohydrolase 1 [Porcino 2012, Maia 2019b]; LBRM_15_0030 [Maia 2019b]

Protein in Populus euphratica: studied in [Deng 2015]
Substrates and products in Populus euphratica: ADP + H2O -> AMP + phosphate [Deng 2015]; AMP + H2O -> adenosine + phosphate (very low activity) [Deng 2015]; ATP + 2 H2O -> AMP + 2 phosphate (overall reaction) [Deng 2015]; ATP + H2O -> ADP + phosphate [Deng 2015]; CTP + H2O -> CDP + phosphate [Deng 2015]; GTP + H2O -> GDP + phosphate [Deng 2015]; UDP + H2O -> UMP + phosphate [Deng 2015]; UTP + 2 H2O -> UMP + 2 phosphate (overall reaction) [Deng 2015]; UTP + H2O -> UDP + phosphate [Deng 2015]
Metals and ions in Populus euphratica: Ca2+ (activates) [Deng 2015]; Cd2+ (activates) [Deng 2015]; Co2+ (activates) [Deng 2015]; Cu2+ (activates) [Deng 2015]; Mg2+ (activates) [Deng 2015]; Mn2+ (activates) [Deng 2015]; the ATP-hydrolyzing activity of PeAPY2 is enhanced with all the cations tested, except Ni2+. The descending order of preference is as follows: Mg2+, Ca2+, Zn2+, Cd2+, Mn2+, Co2+, Cu2+, Ni2+. Of note, Ca2+ and Mg2+ exhibit an additive effect in enhancing PeAPY2 apyrase activity. Moreover, both Ca2+ and Mg2+ enhancements of PeAPY2 activities are significantly reduced by EDTA [Deng 2015]; Zn2+ (activates) [Deng 2015]
Inhibitors (-) in Populus euphratica: no or poor inhibition by NaF (inhibitor of pyrophosphatase), NaNO3 (inhibitor of V-type ATPases), Na3VO4 (inhibitor of P-type ATPases), Na2MoO4 (inhibitor of acid phosphatases) and N-(3-methylphenyl)-[1,1-biphenyl]-4-sulfonamide (NGXT191, inhibitor of apyrases) [Deng 2015]; NaN3 (an inhibitor of F-type ATPases, 25% inhibition at 5 mM) [Deng 2015]
Function in Populus euphratica: malfunction (under cold stress, PeAPY2-overexpressing transgenic plants maintain plasma membrane integrity and show reduced cold-elicited electrolyte leakage compared with wild-type plants. These responses probably result from efficient plasma membrane repair via vesicular trafficking. Transgenic plants show accelerated endocytosis and exocytosis during cold stress and recovery. Low doses of extracellular ATP accelerate vesicular trafficking, but high extracellular ATP inhibit trafficking and reduce cell viability. Cold stress causes significant increases in root medium extracellular ATP. Under these conditions, PeAPY2-overexpressing transgenic lines show greater control of extracellular ATP levels than wild-type plants) [Deng 2015]; the transcript abundance of seven intrinsic Arabidopsis apyrase genes, AtAPY1, AtAPY2, AtAPY3, AtAPY4, AtAPY5, AtAPY6, and AtAPY7, is not altered by the overexpression of exogenous PeAPY2 [Deng 2015]; physiological function (apyrase and extracellular ATP play crucial roles in mediating plant growth and defense responses. Cold stress causes significant increases in root medium extracellular ATP) [Deng 2015]
Expression in Populus euphratica: up-regulated (PeAPY2 was cold inducible in Populus euphratica cells, low temperatures upregulate APYRASE2 (PeAPY2) expression in callus cells. PeAPY2 overexpression enhances cold tolerance and recovery) [Deng 2015]
Localisation in Populus euphratica: subcellular localization analysis using eYFP-tagged enzyme. PeAYP2 is likely produced in the endoplasmic reticulum and transported through the Golgi to the plasma membrane [Deng 2015]; plasma membrane (predominantly) [Deng 2015]
Variants in Populus euphratica: under cold stress, PeAPY2-overexpressing transgenic plants maintain plasma membrane integrity and show reduced cold-elicited electrolyte leakage compared with wild-type plants. These responses probably result from efficient plasma membrane repair via vesicular trafficking. Transgenic plants show accelerated endocytosis and exocytosis during cold stress and recovery. Low doses of extracellular ATP accelerate vesicular trafficking, but high extracellular ATP inhibit trafficking and reduce cell viability. The transcript abundance of seven intrinsic Arabidopsis apyrase genes, AtAPY1, AtAPY2, AtAPY3, AtAPY4, AtAPY5, AtAPY6, and AtAPY7, is not altered by the overexpression of exogenous PeAPY2 [Deng 2015]
Cloning in Populus euphratica: gene PeAPY2, DNA and amino acid sequence determination and analysis, sequence comparisons and phylogenetic analysis, ectopic expression in Arabidopsis thaliana leading to enhanced cold tolerance based on root growth measurements and survival rates. PeAPY2 overexpression enhances vesicular trafficking in Arabidopsis thaliana roots [Deng 2015]
Names used in Populus euphratica: APYRASE2 [Deng 2015]; PeAPY2 [Deng 2015]

Protein in Daboia russelii: studied in [Kalita 2018]
Natural substrates and products in Daboia russelii: ADP + H2O -> AMP + phosphate [Kalita 2018]; ATP + H2O -> ADP + phosphate [Kalita 2018]; Ruviapyrase does not show cytotoxicity against breast cancer (MCF-7) cells and haemolytic activity, it exhibits marginal anticoagulant and strong antiplatelet activity, and dose-dependently reverses the ADP-induced platelet aggregation. The catalytic activity and platelet deaggregation property of Ruviapyrase is significantly inhibited by EDTA, DTT and IAA, and neutralized by commercial monovalent and polyvalent antivenom [Kalita 2018]
Substrates and products in Daboia russelii: Ruviapyrase hydrolysed adenosine triphosphate (ATP) to a significantly greater extent as compared to adenosine diphosphate (ADP). The enzyme is devoid of 5'-nucleotidase and phosphodiesterase activities. The specificity constant or kinetic efficiency of Ruviapyrase in hydrolysing ATP is 3.7folds higher compared to hydrolysis of ADP under identical experimental conditions [Kalita 2018]
Metals and ions in Daboia russelii: Ca2+ (activates) [Kalita 2018]; Mg2+ (activates, less effective than Ca2+) [Kalita 2018]
Inhibitors (-) in Daboia russelii: DTT [Kalita 2018]; EDTA [Kalita 2018]; iodoacetamide [Kalita 2018]; the catalytic activity and platelet deaggregation property of Ruviapyrase is significantly inhibited by EDTA, DTT, and iodoacetamide, and neutralized by commercial monovalent and polyvalent antivenom. Poor inhibition by PMSF [Kalita 2018]; Zn2+ (63% (ADPase) and 71% (ATPase) inhibition at 2 mM) [Kalita 2018]
KM in Daboia russelii: 0.00254 mM for ATP (pH 7.4, 37°C) [Kalita 2018]; 0.00577 mM for ADP (pH 7.4, 37°C) [Kalita 2018]
kcat in Daboia russelii: 248.6 s-1 for ADP (pH 7.4, 37°C) [Kalita 2018]; 410 s-1 for ATP (pH 7.4, 37°C) [Kalita 2018]
kcat/KM in Daboia russelii: 43085 mM-1 s-1 for ADP (pH 7.4, 37°C) [Kalita 2018]; 161417 mM-1 s-1 for ATP (pH 7.4, 37°C) [Kalita 2018]
Localisation in Daboia russelii: extracellular [Kalita 2018]
Source tissue in Daboia russelii: venom [Kalita 2018]
Post-translational modification in Daboia russelii: glycoprotein (the enzyme is a monomeric glycoprotein that contains 2.4% neutral sugars and 58.4% N-linked oligosaccharides and strongly binds to concanavalin A) [Kalita 2018]
Subunits in Daboia russelii: monomer (x * 79400, glycosylated enzyme, SDS-PAGE, x * 33000, deglycosylated enzyme, SDS-PAGE) [Kalita 2018]
Molecular weight in Daboia russelii: 83041 Da (MALDI-TOF-mass spectrometry analysis and gel filtration) [Kalita 2018]
pH optimum in Daboia russelii: 7.4 (assay at) [Kalita 2018]
Temperature optimum in Daboia russelii: 37 °C (assay at) [Kalita 2018]
Storage in Daboia russelii: the catalytic activity (both ATPase as well as ADPase) of Ruviapyrase declines rapidly at physiological conditions (37°C, pH 7.4). It loses 80% of its enzyme activity within 2 h of incubation albeit ATPase and ADPase activities of crude Russel viper venom are found to be more stable compared to Ruviapyrase [Kalita 2018]
Purification in Daboia russelii: native enzyme 1.6fold (ATPase) and 2.3fold (ADPase) from venom by gel filtration and anion exchange chromatography [Kalita 2018]
Names used in Daboia russelii: Ruviapyrase [Kalita 2018]; snake venom apyrase [Kalita 2018]

Protein in Glycine soja: cv. Williams 82, GS50 and GS52 genes [Govindarajulu 2009]; Q9FVC2 (wild soybean) [Tanaka 2011b]
Natural substrates and products in Glycine soja: apyrases are non-energy-coupled nucleotide phosphohydrolases that hydrolyze nucleoside triphosphates and nucleoside diphosphates to nucleoside monophosphates and orthophosphates, critical role for the GS52 ecto-apyrase during nodulation [Govindarajulu 2009]
Activators (+) in Glycine soja: ecto-apyrase is induced very early in response to inoculation with the symbiotic bacterium Bradyrhizobium japonicum [Govindarajulu 2009]
Inhibitors (-) in Glycine soja: the activity of the GS52 enzyme is not significantly affected by Nod factor addition [Tanaka 2011b]
Function in Glycine soja: malfunction (the inactivated, functionally disrupted enzyme is not active in stimulating nodulation) [Tanaka 2011b]; physiological function (ecto-apyrase is an extracellular nucleoside triphosphate diphosphohydrolase that modulates the nucleotide concentration in the extracellular matrix. Ecto-apyrase controls the concentration of extracellular nucleotides. GS52 activity stimulates root nodulation, the inactivated enzyme is not effective) [Tanaka 2011b]
Expression in Glycine soja: up-regulated (expression of the GS52 gene is induced upon Bradyrhizobium japonicum inoculation) [Tanaka 2011b]
Localisation in Glycine soja: extracellular (the catalytic domain of the GS52 ectoapyrase is extracellular and therefore, must act to hydrolyze extracellular nucleotides) [Tanaka 2011b]
Source tissue in Glycine soja: apical meristem (expression of GS50) [Govindarajulu 2009]; flower (expression of GS50) [Govindarajulu 2009]; leaf (expression of GS50) [Govindarajulu 2009]; GS50 and GS52 expression levels in different tissues, overview [Govindarajulu 2009]; pod (young, expression of GS50) [Govindarajulu 2009]; root (expression of GS50 and GS52) [Govindarajulu 2009]; root hair (expression of GS50 and GS52) [Govindarajulu 2009]; seed (green, expression of GS50) [Govindarajulu 2009]; stem (expression of GS50 and GS52) [Govindarajulu 2009]; root [Tanaka 2011b]
Variants in Glycine soja: RNA interference to silence GS52 expression in Glycine max roots using Agrobacterium rhizogenes-mediated root transformation. Transcript levels of GS52 are significantly reduced in GS52 silenced roots, and these roots exhibit reduced numbers of mature nodules. Development of the nodule primordium and subsequent nodule maturation is significantly suppressed in GS52 silenced roots. Application of exogenous adenosine diphosphate to silenced GS52 roots restores nodule development, phenotype, overview [Govindarajulu 2009]
Cloning in Glycine soja: GS50 and GS52 expression analysis, overexpression of the ecto-apyrase in Lotus japonicus increasing the level of rhizobial infection and enhanced nodulation [Govindarajulu 2009]; expression of GS52 in Escherichia coli and in tabacco [Tanaka 2011b]
Purification in Glycine soja: recombinant GS52 from Escherichia coli and tabacco [Tanaka 2011b]
Names used in Glycine soja: ecto-apyrase [Govindarajulu 2009, Tanaka 2011b]; GS50 [Govindarajulu 2009]; GS52 [Govindarajulu 2009, Tanaka 2011b]; nucleoside triphosphate diphosphohydrolase [Tanaka 2011b]

Protein in Cryptosporidium parvum: cgd6_1570 (Q5CXD0) (gene capy) [Manque 2012]
Natural substrates and products in Cryptosporidium parvum: ADP + H2O -> AMP + phosphate [Manque 2012]; ATP + 2 H2O -> AMP + 2 phosphate [Manque 2012]; GDP + H2O -> GMP + phosphate [Manque 2012]; UDP + H2O -> UMP + phosphate [Manque 2012]
Substrates and products in Cryptosporidium parvum: UDP and GDP, rather than ADP or ATP, are the preferred substrates of CApy [Manque 2012]
Metals and ions in Cryptosporidium parvum: Ca2+ (required) [Manque 2012]; Mg2+ (required) [Manque 2012]
Inhibitors (-) in Cryptosporidium parvum: antibodies directed against CApy block Cryptosporidium parvum sporozoite invasion of HCT-8 cells [Manque 2012]
Function in Cryptosporidium parvum: evolution (the capy gene is most likely an ancestral feature that has been lost from most apicomplexan genomes except Cryptosporidium, Neospora and Toxoplasma) [Manque 2012]; physiological function (antibodies directed against CApy block Cryptosporidium parvum sporozoite invasion of HCT-8 cells) [Manque 2012]
Source tissue in Cryptosporidium parvum: isolated CApy interacts with the host cell [Manque 2012]; oocyst [Manque 2012]; sporozoite (polar localization of Capy, possible co-localization with the apical complex of the parasite) [Manque 2012]
Post-translational modification in Cryptosporidium parvum: glycoprotein (CApy in its mature form is posttranslationally glycosylated in an N-linked fashion) [Manque 2012]
Subunits in Cryptosporidium parvum: x * 36932, sequence calculation, x * 50000, about, recombinant enzyme, SDS-PAGE [Manque 2012]
Molecular weight in Cryptosporidium parvum: 36932 Da (x * 36932, sequence calculation, x * 50000, about, recombinant enzyme, SDS-PAGE) [Manque 2012]; 50000 Da (x * 36932, sequence calculation, x * 50000, about, recombinant enzyme, SDS-PAGE) [Manque 2012]
pH optimum in Cryptosporidium parvum: 7.4 (assay at) [Manque 2012]
Temperature optimum in Cryptosporidium parvum: 23 °C (assay at) [Manque 2012]
pI in Cryptosporidium parvum: 5.23 (sequence calculation) [Manque 2012]
Cloning in Cryptosporidium parvum: gene capy, single copy gene, DNA and amino acid sequence determination and analysis, phylogenetic analysis, expression of CApy C-terminally fused to a His6/S-tag in Escherichia coli strain BL21(D3) [Manque 2012]
Purification in Cryptosporidium parvum: recombinant rCApy C-terminally fused to a His6/S-tag solubilized from inclusion bodies after expression in Escherichia coli strain BL21(DE3), by nickel and glutathione affinity chromatography [Manque 2012]
Renaturation in Cryptosporidium parvum: recombinant rCApy from inclusion bodies after expression in Escherichia coli strain BL21(DE3), resuspended in 20 mM sodium phosphate, pH 7.4, 500 mM NaCl, 6 M guanidine hydrochloride [Manque 2012]
Names used in Cryptosporidium parvum: Ca2+-activated nucleoside diphosphatase [Manque 2012]; CApy [Manque 2012]; ecto-ATP diphosphohydrolase [Manque 2012]

Protein in Kitasatospora aureofaciens: studied in [Curdova 1982]
Natural substrates and products in Kitasatospora aureofaciens: ADP + H2O -> AMP + phosphate [Curdova 1982]; ATP + 2 H2O -> AMP + 2 phosphate [Curdova 1982]
Substrates and products in Kitasatospora aureofaciens: CDP + H2O -> CMP + phosphate [Curdova 1982]; CTP + 2 H2O -> CMP + 2 phosphate [Curdova 1982]; GDP + H2O -> GMP + phosphate [Curdova 1982]; GTP + 2 H2O -> GMP + 2 phosphate [Curdova 1982]; IDP + H2O -> IMP + phosphate [Curdova 1982]; ITP + 2 H2O -> IMP + 2 phosphate [Curdova 1982]; neglible hydrolysis of AMP [Curdova 1982]; oligophosphates + H2O -> ? (n = 3, 15, 40, 60) [Curdova 1982]; phosphoenolpyruvate + H2O -> pyruvate + phosphate [Curdova 1982]; thiamine diphosphate + 2 H2O -> thiamine + 2 phosphate [Curdova 1982]; UDP + H2O -> UMP + phosphate [Curdova 1982]; UTP + 2 H2O -> UMP + 2 phosphate [Curdova 1982]
Metals and ions in Kitasatospora aureofaciens: Mg2+ (required for activity) [Curdova 1982]
Inhibitors (-) in Kitasatospora aureofaciens: Ca2+ [Curdova 1982]; Co2+ [Curdova 1982]; dinitrophenol [Curdova 1982]; iodoacetic acid [Curdova 1982]; oligomycin [Curdova 1982]
Source tissue in Kitasatospora aureofaciens: mycelium [Curdova 1982]
pH optimum in Kitasatospora aureofaciens: 7.4 [Curdova 1982]
Temperature optimum in Kitasatospora aureofaciens: 35-40 °C [Curdova 1982]
Storage in Kitasatospora aureofaciens: 0-4°C, 25 mM Tris.HCl, pH 7.4, 7 days, no loss of activity [Curdova 1982]
Purification in Kitasatospora aureofaciens: partially [Curdova 1982]

Protein in Cicer arietinum: chick-pea [Vara 1981]
Natural substrates and products in Cicer arietinum: ADP + H2O -> AMP + phosphate [Vara 1981]; ATP + 2 H2O -> AMP + 2 phosphate [Vara 1981]
Substrates and products in Cicer arietinum: CDP + H2O -> CMP + phosphate [Vara 1981]; CTP + 2 H2O -> CMP + 2 phosphate [Vara 1981]; GDP + H2O -> GMP + phosphate [Vara 1981]; GTP + 2 H2O -> GMP + 2 phosphate [Vara 1981]; IDP + H2O -> IMP + phosphate [Vara 1981]; ITP + 2 H2O -> IMP + 2 phosphate [Vara 1981]; neglible hydrolysis of AMP [Vara 1981]; UDP + H2O -> UMP + phosphate [Vara 1981]; UTP + 2 H2O -> UMP + 2 phosphate [Vara 1981]
Metals and ions in Cicer arietinum: Ca2+ [Vara 1981]; Co2+ [Vara 1981]; Mg2+ [Vara 1981]; Mn2+ [Vara 1981]
Inhibitors (-) in Cicer arietinum: EDTA [Vara 1981]
KM in Cicer arietinum: 0.2 mM for ATP [Vara 1981]; 0.5 mM for ADP [Vara 1981]
Specific activity in Cicer arietinum: 1800 µmol/min/mg [Vara 1981]
Localisation in Cicer arietinum: microsome [Vara 1981]
Source tissue in Cicer arietinum: root [Vara 1981]
Subunits in Cicer arietinum: monomer (1 * 50000, SDS-PAGE) [Vara 1981]
Molecular weight in Cicer arietinum: 50000 Da (SDS-PAGE) [Vara 1981]
pH optimum in Cicer arietinum: 6.5 [Vara 1981]
pH range in Cicer arietinum: 4-9 [Vara 1981]

Protein in Rhodnius prolixus: studied in [Sarkis 1986, Smith 1980]
Natural substrates and products in Rhodnius prolixus: ADP + H2O -> AMP + phosphate [Sarkis 1986, Smith 1980]; ATP + 2 H2O => AMP + 2 phosphate [Sarkis 1986]; ATP + 2 H2O -> AMP + 2 phosphate [Smith 1980]
Substrates and products in Rhodnius prolixus: CDP + H2O -> CMP + phosphate [Sarkis 1986]; CTP + 2 H2O => CMP + 2 phosphate [Sarkis 1986]; GDP + H2O -> GMP + phosphate [Sarkis 1986]; GTP + 2 H2O => GMP + 2 phosphate [Sarkis 1986]; IDP + H2O -> IMP + phosphate [Sarkis 1986]; ITP + 2 H2O => IMP + 2 phosphate [Sarkis 1986]; neglible hydrolysis of AMP [Sarkis 1986, Smith 1980]; UDP + H2O -> UMP + phosphate [Sarkis 1986]; UTP + 2 H2O => UMP + 2 phosphate [Sarkis 1986]
Metals and ions in Rhodnius prolixus: Ca2+ (required for activity) [Smith 1980]
Inhibitors (-) in Rhodnius prolixus: ADP (competitive inhibition) [Sarkis 1986]; Mg2+ [Smith 1980]
KM in Rhodnius prolixus: 0.229 mM for ATP [Sarkis 1986]; 0.291 mM for ADP [Sarkis 1986]; 0.5 mM for ADP [Smith 1980]
Specific activity in Rhodnius prolixus: 335 µmol/min/mg (ADP) [Sarkis 1986]; 580 µmol/min/mg (ATP) [Sarkis 1986]; 45 µmol/min/mg [Smith 1980]
Source tissue in Rhodnius prolixus: saliva [Sarkis 1986, Smith 1980]
Molecular weight in Rhodnius prolixus: 83000 Da (gel filtration) [Sarkis 1986]
pH optimum in Rhodnius prolixus: 7-9 [Smith 1980]

References:
[Curdova 1982] Curdova, E.; Jechova, V.; Hostalek, Z. Properties of apyrase and inorganic pyrophosphatase in Streptomyces aureofaciens (1982), Folia Microbiol. (Praha), 27, 159-166.
[Sarkis 1986] Sarkis, J.J.F.; GuimarÔes, J.A.; Ribeiro, J.M.C. Salivary apyrase of Rhodnius prolixus. Kinetics and purification (1986), Biochem. J., 233, 885-891.
[Vara 1981] Vara, F.; Serrano, R. Purification and characterization of a membrane-bound ATP diphosphohydrolase from Cicer arietinum (chick-pea) roots (1981), Biochem. J., 197, 637-643.
[Smith 1980] Smith, J.J.B.; Cornish, R.A.; Wilkens, J. Properties of a calcium-dependent apyrase in the saliva of the blood sucking bug, Rhodnius prolixus (1980), Experientia, 36, 898-900.
[Komoszynski 1996] Komoszynski, M.A. Comparative studies of animal and plant apyrases (ATP diphosphohydrolase EC 3.6.1.5) with application of immunological techniques and various ATPase inhibitors (1996), Comp. Biochem. Physiol. B, 113, 581-591.
[Guranowski 1991] Guranowski, A.; Starzynska, E.; Rataj-Guranowska, M.; Sillero, M.A.G. Purification of apyrase from yellow lupin cotyledons after extraction with perchloric acid (1991), Protein Expr. Purif., 2, 235-239.
[Xu 2004] Xu, W.; Jones, C.R.; Dunn, C.A.; Bessman, M.J. Gene ytkD of Bacillus subtilis encodes an atypical nucleoside triphosphatase member of the Nudix hydrolase superfamily (2004), J. Bacteriol., 186, 8380-8384.
[Guevara-Flores 2008] Guevara-Flores, A.; Olvera-Sanchez, S.; Gomez-Concha, C.; Juarez, O.; Esparza-Perusquia, M.; Pardo, J.P.; Mendoza-Hernandez, G.; Martinez, F.; Flores-Herrera, O. 5-p-Fluorosulfonyl benzoyl adenosine inhibits an ecto-ATP-diphosphohydrolase in the tegument surface of Taenia crassiceps cysticerci (2008), Mol. Biochem. Parasitol., 162, 123-133.
[Govindarajulu 2009] Govindarajulu, M.; Kim, S.Y.; Libault, M.; Berg, R.H.; Tanaka, K.; Stacey, G.; Taylor, C.G. GS52 ecto-apyrase plays a critical role during soybean nodulation (2009), Plant Physiol., 149, 994-1004.
[Rezende-Soares 2010] Rezende-Soares, F.A.; Carvalho-Campos, C.; Marques, M.J.; Porcino, G.N.; Giarola, N.L.; Costa, B.L.; Taunay-Rodrigues, A.; Faria-Pinto, P.; Souza, M.A.; Diniz, V.A.; Corte-Real, S.; Juliano, M.A.; Juliano, L.; Vasconcelos, E.G. Cytochemical localization of ATP diphosphohydrolase from Leishmania (Viannia) braziliensis promastigotes and identification of an antigenic and catalytically active isoform (2010), Parasitology, 137, 773-783.
[Tanaka 2011b] Tanaka, K.; Nguyen, T.H.; Stacey, G. Enzymatic role for soybean ecto-apyrase in nodulation (2011), Plant Signal. Behav., 6, 1034-1036.
[Manque 2012] Manque, P.A.; Woehlbier, U.; Lara, A.M.; Tenjo, F.; Alves, J.M.; Buck, G.A. Identification and characterization of a novel calcium-activated apyrase from Cryptosporidium parasites and its potential role in pathogenesis (2012), PLoS ONE, 7, e31030.
[Porcino 2012] Porcino, G.N.; Carvalho-Campos, C.; Maia, A.C.; Detoni, M.L.; Faria-Pinto, P.; Coimbra, E.S.; Marques, M.J.; Juliano, M.A.; Juliano, L.; Diniz, V.A.; Corte-Real, S.; Vasconcelos, E.G. Leishmania (Viannia) braziliensis nucleoside triphosphate diphosphohydrolase (NTPDase 1): localization and in vitro inhibition of promastigotes growth by polyclonal antibodies (2012), Exp. Parasitol., 132, 293-299.
[Kalita 2018] Kalita, B.; Patra, A.; Jahan, S.; Mukherjee, A.K. First report of the characterization of a snake venom apyrase (Ruviapyrase) from Indian Russells viper (Daboia russelii) venom (2018), Int. J. Biol. Macromol., 111, 639-648 .
[Deng 2015] Deng, S.; Sun, J.; Zhao, R.; Ding, M.; Zhang, Y.; Sun, Y.; Wang, W.; Tan, Y.; Liu, D.; Ma, X.; Hou, P.; Wang, M.; Lu, C.; Shen, X.; Chen, S. Populus euphratica APYRASE2 enhances cold tolerance by modulating vesicular trafficking and extracellular ATP in Arabidopsis plants (2015), Plant Physiol., 169, 530-548 .
[Maia 2019b] Maia, A.C.R.G.; Porcino, G.N.; Faria-Pinto, P.; Mendes, T.V.; Antinarelli, L.M.R.; Coimbra, E.S.; Reis, A.B.; Juliano, L.; Juliano, M.A.; Marques, M.J.; Vasconcelos, E.G. Leishmania infantum nucleoside triphosphate diphosphohydrolase 1 (NTPDase 1) B-domain Antibody antiproliferative effect on the promastigotes and IgG subclass responses in canine visceral leishmaniasis (2019), Vet. Parasitol., 271, 38-44 .